MNXR197141: L-arabinose 1-dehydrogenase [NAD(P)(+)]

Reaction: NAD(P) (MNXM137) + L-arabinofuranose (MNXM730692) = NAD(P)H (MNXM162231) + L-arabinono-1,4-lactone (MNXM1674)
Not balanced or not checked.
EC numbers: 1.1.1.376 (L-arabinose 1-dehydrogenase [NAD(P)(+)])

The same reaction in each source database:
- ModelSEED rxn41582: L-Arabinofuranose + NAD-P-OR-NOP = H+ + L-Arabinono-1,4-lactone + NADH-P-OR-NOP
